Organism: Homo sapiens

Ligands in cell-cell communication lists:
1. GNAI2 (Guanine nucleotide-binding protein G(i) subunit alpha-2): listed by CellTalkDB, Cellinker (via LIANA), LIANA consensus, LRdb, OmniPath ligrecextra, Ramilowski 2015, connectomeDB2020, iTALK; plasma membrane ligand; literature supported; PMID 10727522
2. LPA (Apolipoprotein(a)): listed by CellTalkDB, LIANA consensus, NicheNet v2; PMID 25849892
3. (-)-Morphine: listed by MetaLinksDB; metabolite binding; score 382
4. 2-Arachidonyl Glycerol ether: listed by MetaLinksDB; metabolite binding; score 205
5. 25-Hydroxycholesterol: listed by MEBOCOST; metabolite receptor
6. ADGRE5 (Adhesion G protein-coupled receptor E5): listed by OmniPath ligrecextra
7. AGT (Angiotensinogen): listed by NicheNet v1; predicted
8. APLN (Apelin): listed by NicheNet v1; predicted
9. AVP (Vasopressin-neurophysin 2-copeptin): listed by NicheNet v1; predicted
10. Acetaldehyde: listed by MetaLinksDB; metabolite binding; score 546
11. Acetylcholine: listed by MetaLinksDB; metabolite activation; score 933
12. Adenosine: listed by MetaLinksDB; metabolite binding; score 928
13. Alfentanil: listed by MetaLinksDB; metabolite binding; score 273
14. Amitriptyline: listed by MetaLinksDB; metabolite binding; score 286
15. Amoxapine: listed by MetaLinksDB; metabolite binding; score 214
16. Amphetamine: listed by MetaLinksDB; metabolite binding; score 275
17. Anandamide: listed by MetaLinksDB; metabolite binding; score 211
18. C5 (Complement C5): listed by NicheNet v1; predicted
19. CCK (Cholecystokinin): listed by NicheNet v1; predicted
20. CCL19 (C-C motif chemokine 19): listed by NicheNet v1; predicted
21. CCL20 (C-C motif chemokine 20): listed by NicheNet v1; predicted
22. CCL21 (C-C motif chemokine 21): listed by NicheNet v1; predicted
23. CCL25 (C-C motif chemokine 25): listed by NicheNet v1; predicted
24. CCL27 (C-C motif chemokine 27): listed by NicheNet v1; predicted
25. CCL28 (C-C motif chemokine 28): listed by NicheNet v1; predicted
26. CCL5 (C-C motif chemokine 5): listed by NicheNet v1; predicted
27. CORT (Cortistatin): listed by NicheNet v1; predicted
28. CXCL10 (C-X-C motif chemokine 10): listed by NicheNet v1; predicted
29. CXCL11 (C-X-C motif chemokine 11): listed by NicheNet v1; predicted
30. CXCL12 (Stromal cell-derived factor 1): listed by NicheNet v1; predicted
31. CXCL13 (C-X-C motif chemokine 13): listed by NicheNet v1; predicted
32. CXCL16 (C-X-C motif chemokine 16): listed by NicheNet v1; predicted
33. CXCL2 (C-X-C motif chemokine 2): listed by NicheNet v1; predicted
34. CXCL3 (C-X-C motif chemokine 3): listed by NicheNet v1; predicted
35. CXCL5 (C-X-C motif chemokine 5): listed by NicheNet v1; predicted
36. CXCL6 (C-X-C motif chemokine 6): listed by NicheNet v1; predicted
37. CXCL9 (C-X-C motif chemokine 9): listed by NicheNet v1; predicted
38. Carvedilol: listed by MetaLinksDB; metabolite binding; score 274
39. Chlorpromazine: listed by MetaLinksDB; metabolite binding; score 267
40. Ciprofloxacin: listed by MetaLinksDB; metabolite binding; score 282
41. Clenbuterol: listed by MetaLinksDB; metabolite binding; score 276
42. Cyclohexylamine: listed by MetaLinksDB; metabolite binding; score 307
43. D-Mannose: listed by MetaLinksDB; metabolite binding; score 322
44. Desipramine: listed by MetaLinksDB; metabolite binding; score 280
45. Dopamine: listed by MetaLinksDB; metabolite binding; score 931
46. EDN1 (Endothelin-1): listed by NicheNet v1; predicted
47. EDN2 (Endothelin-2): listed by NicheNet v1; predicted
48. EDN3 (Endothelin-3): listed by NicheNet v1; predicted
49. ENPP2 (Autotaxin): listed by Pavlicev 2017
50. F2 (Prothrombin): listed by NicheNet v1; predicted
51. GAL (Galanin peptides): listed by NicheNet v1; predicted
52. GAST (Gastrin): listed by NicheNet v1; predicted
53. GCG (Pro-glucagon): listed by NicheNet v1; predicted
54. GHRL (Appetite-regulating hormone): listed by NicheNet v1; predicted
55. GNRH1 (Progonadoliberin-1): listed by NicheNet v1; predicted
56. GRP (Gastrin-releasing peptide): listed by NicheNet v1; predicted
57. Glycine: listed by MetaLinksDB; metabolite binding; score 283
58. HCRT (Hypocretin neuropeptide precursor): listed by NicheNet v1; predicted
59. Histamine: listed by MetaLinksDB; metabolite binding; score 935; metabolite activation
60. INSL5 (Insulin-like peptide INSL5): listed by NicheNet v1; predicted
61. LysoPA(16:0/0:0): listed by MetaLinksDB; metabolite binding; score 324
62. LysoPA(18:1(9Z)/0:0): listed by MetaLinksDB; metabolite activation
63. MG(0:0/20:4(5Z,8Z,11Z,14Z)/0:0): listed by MetaLinksDB; metabolite binding; score 910
64. NMB (Neuromedin-B): listed by NicheNet v1; predicted
65. NPFF (Pro-FMRFamide-related neuropeptide FF): listed by NicheNet v1; predicted
66. NPY (Pro-neuropeptide Y): listed by NicheNet v1; predicted
67. NTS (Neurotensin/neuromedin N): listed by NicheNet v1; predicted
68. Norepinephrine: listed by MetaLinksDB; metabolite binding; score 922
69. Nortriptyline: listed by MetaLinksDB; metabolite binding; score 286
70. OXT (Oxytocin-neurophysin 1 proprotein): listed by NicheNet v1; predicted
71. Oxymetazoline: listed by MetaLinksDB; metabolite binding; score 270
72. PA(16:0/16:0): listed by MetaLinksDB; metabolite binding; score 322
73. PDYN (Proenkephalin-B): listed by NicheNet v1; predicted
74. PE(16:0/16:0): listed by MetaLinksDB; metabolite binding; score 322
75. PENK (Proenkephalin-A): listed by NicheNet v1; predicted
76. PF4 (Platelet factor 4): listed by NicheNet v1; predicted
77. PMCH (Pro-MCH): listed by NicheNet v1; predicted
78. PNOC (Prepronociceptin): listed by NicheNet v1; predicted
79. POMC (Pro-opiomelanocortin): listed by NicheNet v1; predicted
80. PPBP (Platelet basic protein): listed by NicheNet v1; predicted
81. PPY (Pancreatic polypeptide prohormone): listed by NicheNet v1; predicted
82. PROK1 (Prokineticin-1): listed by NicheNet v1; predicted
83. PYY (Peptide YY): listed by NicheNet v1; predicted
84. Palmitic acid: listed by MetaLinksDB; metabolite binding; score 945; metabolite activation
85. Polyoxyethylene 40 monostearate: listed by MetaLinksDB; metabolite binding; score 287
86. Prazosin: listed by MetaLinksDB; metabolite binding; score 366
87. Prostaglandin E1: listed by MetaLinksDB; metabolite binding; score 271
88. Prostaglandin E2: listed by MetaLinksDB; metabolite binding; score 928
89. QRFP (Orexigenic neuropeptide QRFP): listed by NicheNet v1; predicted
90. RLN3 (Relaxin-3): listed by NicheNet v1; predicted
91. Retinal: listed by MetaLinksDB; metabolite binding; score 322
92. SAA1 (Serum amyloid A-1 protein): listed by NicheNet v1; predicted
93. SST (Somatostatin): listed by NicheNet v1; predicted
94. Serotonin: listed by MetaLinksDB; metabolite binding; score 928
95. TRH (Pro-thyrotropin-releasing hormone): listed by NicheNet v1; predicted
96. Tamsulosin: listed by MetaLinksDB; metabolite binding; score 325
97. Thioproperazine: listed by MetaLinksDB; metabolite binding; score 275
98. Thromboxane A2: listed by MetaLinksDB; metabolite inhibition; score 921
99. Thymidine: listed by MetaLinksDB; metabolite binding; score 205
100. Trazodone: listed by MetaLinksDB; metabolite binding; score 209
101. Trehalose: listed by MetaLinksDB; metabolite binding; score 322
102. UTS2 (Urotensin-2): listed by NicheNet v1; predicted
103. UTS2B (Urotensin-2B): listed by NicheNet v1; predicted
104. Uridine 5'-diphosphate: listed by MetaLinksDB; metabolite binding; score 923
105. Valsartan: listed by MetaLinksDB; metabolite binding; score 417; metabolite activation
106. XCL1 (Lymphotactin): listed by NicheNet v1; predicted
107. XCL2 (Cytokine SCM-1 beta): listed by NicheNet v1; predicted
108. beta-Ionone: listed by MetaLinksDB; metabolite binding; score 322

Receptor: LPAR3
Protein name: Lysophosphatidic acid receptor 3